MARS1
Organism: Homo sapiens
Identifier: P56192
Protein name: Methionine--tRNA ligase, cytoplasmic

Regulation collected from pathway and interaction resources:
- EIF2AK4 (eIF-2-alpha kinase GCN2) inhibits MARS1 [PhosphoSite, REACH, SIGNOR, iPTMnet; PMID 22106287, 23427196]
- MAP3K1 (Mitogen-activated protein kinase kinase kinase 1) acts on MARS1 [PhosphoPoint, SPIKE; PMID 14743216, 17145710]
- MAP3K3 (Mitogen-activated protein kinase kinase kinase 3) acts on MARS1 [PhosphoPoint, SPIKE; PMID 14743216, 17145710]
- MAPK14 (Mitogen-activated protein kinase 14) acts on MARS1 [HPRD, PhosphoPoint; PMID 9878398]
- MAPK3 (Mitogen-activated protein kinase 3) acts on MARS1 [PhosphoSite; PMID 25097229]
- FOXP3 (Forkhead box protein P3) regulates transcription of MARS1 [HTRIdb; PMID 20554955]
- Phosphorylation at Ser209 by MAPK3 [PhosphoSite]
- Phosphorylation at Ser229 by EIF2AK4 [PhosphoSite]
- Phosphorylation at Ser472 by EIF2AK4 [PhosphoSite]
- Phosphorylation at Ser662 by EIF2AK4 [PhosphoSite, REACH, SIGNOR; PMID 22106287, 23427196]
- Phosphorylation at Ser825 by MAPK3 [PhosphoSite]
- Binding partners, no direction known: HNRNPUL1 [HPRD, SPIKE; PMID 16169070]; PPM1F [HPRD, SPIKE; PMID 16169070]

Intercellular roles and location: intracellular